MNXR161343: Phospholipid: diacylglycerol acyltransferase (16:1(9Z)/20:5(5Z,8Z,11Z,14Z,17Z)/16:0)

Reaction: 1,2-Diacyl-sn-glycerol(16:1(9Z)/20:5(5Z,8Z,11Z,14Z,17Z)) + Phosphatidylcholine(18:0/16:0) = 1-18:0-2-lysophosphatidylcholine + Triacylglycerol (16:1(9Z)/20:5(5Z,8Z,11Z,14Z,17Z)/16:0)
Not balanced or not checked.
Compounds:
- 1,2-Diacyl-sn-glycerol(16:1(9Z)/20:5(5Z,8Z,11Z,14Z,17Z)) (MNXM1091529; biggM:12dgr1619Z205n3)
- Phosphatidylcholine(18:0/16:0) (MNXM1093749; biggM:pc180160)
- 1-18:0-2-lysophosphatidylcholine (MNXM1091651; biggM:1agpc180)
- Triacylglycerol (16:1(9Z)/20:5(5Z,8Z,11Z,14Z,17Z)/16:0) (MNXM1094202; biggM:tag1619Z205n3160)

The same reaction in each source database:
- BiGG PLDAGAT_HDE_EPA_PALM_PC_4_c (Phospholipid: diacylglycerol acyltransferase (16:1(9Z)/20:5(5Z,8Z,11Z,14Z,17Z)/16:0)): 1-18:0-2-lysophosphatidylcholine + Triacylglycerol (16:1(9Z)/20:5(5Z,8Z,11Z,14Z,17Z)/16:0) = 1,2-Diacyl-sn-glycerol(16:1(9Z)/20:5(5Z,8Z,11Z,14Z,17Z)) + Phosphatidylcholine(18:0/16:0)
